Pathogenesis of glaucoma
The Potential of Plant-Derived Foods to Treat Glaucoma: A Review. Jinze Liu, et al. Nutrients. 2026 Apr;18(7). PMC13074336, F2

Pathogenesis of glaucoma. Image created with BioRender.com, with permission. The circulation of glutamate between neurons and Müller cells; calcium influx mediated by NMDA receptors, mitochondrial dysfunction, and downstream apoptotic signaling pathways

Candidate Homo sapiens genes, from OCR of the figure and alias matching: BAD, TNF, BDNF
